Protection against AmyloidB Oligomer Neurotoxicity by Small Molecules with Antioxidative Properties: Potential for the Prevention of Alzheimer’s Disease Dementia
Protection against Amyloid-β Oligomer Neurotoxicity by Small Molecules with Antioxidative Properties: Potential for the Prevention of Alzheimer’s Disease Dementia. Wataru Araki, et al. Antioxidants (Basel). 2022 Jan;11(1):132. PMC8773221, F2

Mechanisms of action of small molecules with AβO-neurotoxicity-reducing effects. AβOs induce various pathological abnormalities, including oxidative stress, Ca2+ dyshomeostasis, mitochondrial (mito) dysfunction, apoptosis, synaptic disruption, and tau abnormalities, leading to cognitive impairment. These responses are ameliorated by application of the antioxidative small molecules described in the text. These molecules exert ameliorative effects through various mechanisms, including activation of PI3K/Akt and Nrf2 pathways, inhibition of the JNK/p38 pathway, and antagonism of GluN2B-NMDARs. Notably, most of the small molecules have Nrf2-stimulating activity.
